Automatic matches of the figure's words to Homo sapiens gene names (unchecked): CALR, HMGB1, CUZD1

Caption: Zeaxanthin reconstruction pathway in the host S. cerevisiae from geranylgeranyl pyrophosphate (GGPP). Heterologous steps are colored.
Paper: Transcription Interference and ORF Nature Strongly Affect Promoter Strength in a Reconstituted Metabolic Pathway. Marie Carquet, et al. Front Bioeng Biotechnol. 2015;3:21. PMC4341558, F1
Pathway figure: Zeaxanthin reconstruction pathway in the host S
